8-prenylnaringenin
Rattus norvegicus, Comparative Toxicogenomics Database, MeSH C119737

8-prenylnaringenin results in increased expression of mRNA:
- Csn2, Kif11, Kif18a, Kif2c (PMID 26372666)
- C3, Igf1r, Pgr (PMID 16522720)
- Esr1, Esr2 (PMID 34848279)

8-prenylnaringenin results in decreased expression of mRNA:
- Cga, Esr2, Gnrhr, Lhb (PMID 16522720)
- Mki67 (PMID 26372666)

8-prenylnaringenin results in decreased expression of protein:
- Fshb, Lhb (PMID 16522720)
- Esr1 (PMID 34848279)

8-prenylnaringenin results in increased expression of protein:
- Pgr (PMID 16837889)
- Prl (PMID 16522720)

Interactions in context:
- Methylcholanthrene inhibits the reaction [8-prenylnaringenin results in increased expression of CSN2 mRNA] (PMID 26372666)
- [Fulvestrant co-treated with 8-prenylnaringenin] results in increased expression of ESR1 mRNA (PMID 34848279)
- Fulvestrant inhibits the reaction [8-prenylnaringenin results in decreased expression of ESR1 protein] (PMID 34848279)
- [Fulvestrant co-treated with 8-prenylnaringenin] results in increased expression of ESR2 mRNA (PMID 34848279)
- [Fulvestrant co-treated with 8-prenylnaringenin] results in decreased expression of IGF1 mRNA (PMID 34848279)
- Methylcholanthrene inhibits the reaction [8-prenylnaringenin results in increased expression of KIF11 mRNA] (PMID 26372666)
- Methylcholanthrene inhibits the reaction [8-prenylnaringenin results in increased expression of KIF18A mRNA] (PMID 26372666)
- Fulvestrant inhibits the reaction [8-prenylnaringenin results in increased expression of PGR mRNA] (PMID 34848279)
